Relations of Homo sapiens OR2T8 in Comparative Toxicogenomics Database, through Pathway Commons

OR2T8 is affected by benzo[a]pyrene [PMID 27901495]; bisphenol A [PMID 31601247].